Organism: Escherichia coli O1:K1 / APEC

Sub-pathway: GMP from XMP (L-Gln route)
Step 1 of 1: GMP synthase [glutamine-hydrolyzing], gene guaA (Ecok1_24390), UniProt A1AE43, EC 6.3.5.2
  XMP + L-glutamine + ATP + H2O = GMP + L-glutamate + AMP + diphosphate + 2 H(+) [RHEA:11680]
  Function: Catalyzes the synthesis of GMP from XMP.
  Evidence for the pathway: by sequence model

Pathway: GMP biosynthesis (purine metabolism) in Escherichia coli O1:K1 / APEC.
